Caption: Schematic of the putative biosynthetic pathways of two major classes of active compounds in P. tenuifolia. Saponin biosynthesis pathway (a) and phenylpropanoid biosynthesis pathway (b). Enzyme abbreviations: AACT, acetyl CoA C-acetyltransferase or acetoacetyl-CoA thiolase; HMGS, 3-hydroxy-3-methylglutaryl CoA synthase; HMGR, 3-hydroxy-3-methylglutaryl CoA reductase; MVK, mevalonate kinase; PMK, phosphomevalonate kinase; PMD, mevalonate pyrophosphate decarboxylase; DXS, 1-deoxy-d-xylulose-5-phosphate synthase; DXR, 1-deoxy-d-xylulose-5-phosphate reductoisomerase; MCT, 2-C-methyl-erythritol 4-phosphate cytidylytransferase; CMK, 4-(Cytidine 5′-diphospho)-2-C-methyl-d-erythritol kinase; MDS, 2-C-methyl-d-erythritol 2,4-cyclodiphosphate synthase; HDS, 1-hydroxy-2-methyl-butenyl-4-diphosphatesynthase; HDR, isopentenyl pyrophosphate (IPP)/3, 3-dimethylallyl pyrophosphate (DMAPP) synthase; IPPI, isopentenyl pyrophosphate isomerase; GPPS, geranyl diphosphate synthase; FPPS, farnesyl diphosphate synthase; SQS, squalene synthase; SE, squalene epoxidase; CAS, cycloartenol synthase; β-AS, β-amyrin synthase; DS, dammarenediol synthase; PAL, phenylalanine ammonia lyase; C4H, cinnamate 4-hydroxylase; 4CL, 4-coumarate CoA ligase; CHS, chalcone synthase; CHI, chalcone isomerase; F3′5′H, flavonoid 3′,5′-hydroxylase; F3H, flavanone 3-hydroxylase; FLS, flavonol synthase; HCT, hydroxycinnamoyl-transferase; C3′H, p-coumaroyl shikimate 3′ hydroxylase; CCoAoMT, caffeoyl CoA 3-O-methyltransferase; CCR, cinnanoyl-CoA reductase; CAD, cinnamyl alcohol dehydrogenase; CYPs, cytochrome P450s; UGTs, glycosyltransferases.
Paper: Analysis of Polygala tenuifolia Transcriptome and Description of Secondary Metabolite Biosynthetic Pathways by Illumina Sequencing. Hongling Tian, et al. Int J Genomics. 2015;2015:782635. PMC4620389, F5
Pathway figure: Schematic of the putative biosynthetic pathways of two major classes of active compounds in P
